Left side:
- (4R)-hydroxysphing-(8Z)-enine [(4R)-hydroxysphing-(8Z)-enine(1+)]: CHEBI:157607; formula C18H38NO3, charge 1; SMILES CCCCCCCCC/C=C\CCC[C@@H](O)[C@@H](O)[C@@H]([NH3+])CO
- tetracosanoyl-CoA [tetracosanoyl-CoA(4−)]: CHEBI:65052; formula C45H78N7O17P3S, charge -4; SMILES CCCCCCCCCCCCCCCCCCCCCCCC(=O)SCCNC(=O)CCNC(=O)[C@H](O)C(C)(C)COP(=O)([O-])OP(=O)([O-])OC[C@H]1O[C@@H](n2cnc3c(N)ncnc32)[C@H](O)[C@@H]1OP(=O)([O-])[O-]
Right side:
- N-tetracosanoyl-(4R)-hydroxysphing-(8Z)-enine [(4R,8Z)-N-tetracosanoyl-4-hydroxysphing-8-enine]: CHEBI:157621; formula C42H83NO4, charge 0; SMILES CCCCCCCCC/C=C\CCC[C@@H](O)[C@@H](O)[C@H](CO)NC(=O)CCCCCCCCCCCCCCCCCCCCCCC
- CoA [coenzyme A(4−)]: CHEBI:57287; formula C21H32N7O16P3S, charge -4; SMILES CC(C)(COP(=O)([O-])OP(=O)([O-])OC[C@H]1O[C@@H](n2cnc3c(N)ncnc32)[C@H](O)[C@@H]1OP(=O)([O-])[O-])[C@@H](O)C(=O)NCCC(=O)NCCS
- H(+) [hydron]: CHEBI:15378; formula H, charge 1; SMILES [H+]
Reaction SMILES (left to right): CCCCCCCCC/C=C\CCC[C@@H](O)[C@@H](O)[C@@H]([NH3+])CO.CCCCCCCCCCCCCCCCCCCCCCCC(=O)SCCNC(=O)CCNC(=O)[C@H](O)C(C)(C)COP(=O)([O-])OP(=O)([O-])OC[C@H]1O[C@@H](N2C=NC3=C2N=CN=C3N)[C@H](O)[C@@H]1OP(=O)([O-])[O-]>>CCCCCCCCC/C=C\CCC[C@@H](O)[C@@H](O)[C@H](CO)NC(=O)CCCCCCCCCCCCCCCCCCCCCCC.CC(C)(COP(=O)([O-])OP(=O)([O-])OC[C@H]1O[C@@H](N2C=NC3=C2N=CN=C3N)[C@H](O)[C@@H]1OP(=O)([O-])[O-])[C@@H](O)C(=O)NCCC(=O)NCCS.[H+]
Status: approved, chemically balanced.

Enzymes curated in Swiss-Prot (1 proteins, 1 organisms):
- Arabidopsis thaliana (Mouse-ear cress): LOH3, Ceramide synthase 1 LOH3 (Q6NQI8; physiological direction left-to-right; experimental; PMID:21666002, PMID:21883234, PMID:26635357)

Literature: PMID:26635357

These participants make up RHEA:65640: (4R)-hydroxysphing-(8Z)-enine + tetracosanoyl-CoA = N-tetracosanoyl-(4R)-hydroxysphing-(8Z)-enine + CoA + H(+)
Specific form of: a sphingoid base + tetracosanoyl-CoA = an N-tetracosanoyl-sphingoid base + CoA + H(+) (RHEA:65632)
